5-Methyltetrahydrofolate (cpd00345) in ModelSEED biochemistry

formula C20H23N7O6, charge -2, mass 457.0; SMILES CN1c2c(nc(N)[nH]c2=O)NC[C@@H]1CNc1ccc(C(=O)N[C@@H](CCC(=O)[O-])C(=O)[O-])cc1; InChIKey ZNOVTXRBGFNYRX-STQMWFEESA-L

Synonyms: (2S)-2-{[4-({[(6S)-2-amino-5-methyl-4-oxo-3,4,5,6,7,8-hexahydropteridin-6-yl]methyl}amino)benzoyl]amino}pentanedioate; (6S)-5-methyl-5,6,7,8-tetrahydrofolate; (6S)-5-methyltetrahydrofolate; 5-methyl-5,6,7,8-tetrahydrofolate; 5-methyl-5,6,7,8-tetrahydrofolate mono-L-glutamate; 5-methyl-5,6,7,8-tetrahydropteroyl-L-glutamate; 5-methyl-5,6,7,8-tetrahydropteroyl-L-glutamic acid; 5-methyl-THF

KEGG C00440; MetaCyc 5-METHYL-THF, CPD0-2045; ChEBI 18608; BiGG 5mthf

Formed in:
- 5-10-Methylenetetrahydrofolate + FADH2 <=> FAD + 5-Methyltetrahydrofolate (rxn00909, EC 1.5.1.20, 1.7.99.5)
- Tetrahydrofolate + Trimethylsulfonium <=> H+ + 5-Methyltetrahydrofolate + Methyl sulfide (rxn01875, EC 2.1.1.19)
- 2 H+ + 5-10-Methylenetetrahydrofolate + Reducedferredoxin <=> 5-Methyltetrahydrofolate + Oxidizedferredoxin (rxn05942, EC 1.5.7.1)
- 5-Methyltetrahydrofolate [inside] <=> 5-Methyltetrahydrofolate [outside] (rxn09789)
- 2 H+ + 5-10-Methylenetetrahydrofolate + 2 Reducedferredoxin <=> 5-Methyltetrahydrofolate + 2 Oxidizedferredoxin (rxn14396, EC 1.5.7.1)
- Tetrahydrofolate + Methylated-corrinoid-Fe-S-Proteins <=> 5-Methyltetrahydrofolate + Corrinoid-Fe-S-proteins (rxn20191, EC 2.1.1.-)
- Tetrahydrofolate + Trimethylsulfonium <=> 5-Methyltetrahydrofolate + CPD-7670 (rxn30572, EC 2.1.1.19-)
- 2 H+ + 5-10-Methylenetetrahydrofolate + 2 e- <=> 5-Methyltetrahydrofolate (rxn41208)
- Tetrahydrofolate + methyl-Co(III)-[corrinoid Fe-S protein] <=> H+ + 5-Methyltetrahydrofolate + Co(I)-[corrinoid Fe-S protein] (rxn52038)
- 5-Methyltetrahydrofolate [outside] + AICAR [inside] <=> 5-Methyltetrahydrofolate [inside] + AICAR [outside] (rxn54877)
- Tetrahydrofolate + methyl-Co(III)-[glycine betaine-specific corrinoid protein] <=> H+ + 5-Methyltetrahydrofolate + Co(I)-[glycine betaine-specific corrinoid protein] (rxn55995)
- H+ [inside] + 5-Methyltetrahydrofolate [inside] <=> H+ [outside] + 5-Methyltetrahydrofolate [outside] (rxn56871)
- 2 H+ [inside] + 5-10-Methylenetetrahydrofolate [inside] + 2 e- [outside] <=> 5-Methyltetrahydrofolate [inside] (rxn59158)
Consumed in:
- Homocysteine + 5-Methyltetrahydrofolate => L-Methionine + Tetrahydrofolate (rxn00693, EC 2.1.1.13)
- NADP + 5-Methyltetrahydrofolate <=> NADPH + H+ + 5-10-Methylenetetrahydrofolate (rxn00910, EC 1.5.1.20)
- NAD + 5-Methyltetrahydrofolate <=> NADH + H+ + 5-10-Methylenetetrahydrofolate (rxn04954, EC 1.5.1.20)
- H+ + 5-Methyltetrahydrofolate + Corrinoid <=> Tetrahydrofolate + Methylcorrinoid (rxn06149, EC 2.1.1.-, 2.1.1.258)
- 5-Methyltetrahydrofolate + Serotonin => Tetrahydrofolate + 5-MeOT (rxn11970, EC 2.1.1.-)
- O2 + ADP + Phosphate + H+ + 5-Methyltetrahydrofolate => 2 H2O + ATP + 10-Formyltetrahydrofolate (rxn13150)
- 5-Methyltetrahydrofolate + 3-O-Methylgallate => Tetrahydrofolate + Syringic acid (rxn16130, EC 2.1.1.-)
- 5-Methyltetrahydrofolate + Gallate => Tetrahydrofolate + 3-O-Methylgallate (rxn16131, EC 2.1.1.-)
- Protocatechuate + 5-Methyltetrahydrofolate => Tetrahydrofolate + Vanillate (rxn23757)
- 5-Methyltetrahydrofolate + 2 Oxidized-ferredoxins <=> 2 H+ + 5-10-Methylenetetrahydrofolate + 2 Reduced-ferredoxins (rxn24034, EC 1.5.7.1)
- H+ + 5-Methyltetrahydrofolate + 3-Methylthiopropionate <=> Tetrahydrofolate + DMSP (rxn25795, EC 2.1.1.-, 2.1.1.269)
- 5-Methyltetrahydrofolate + 3-mercaptopropanoic acid => Tetrahydrofolate + 3-Methylthiopropionate (rxn25796)
- 5-Methyltetrahydrofolate + Oxidized-ferredoxins <=> 2 H+ + 5-10-Methylenetetrahydrofolate + Reduced-ferredoxins (rxn28000, EC 1.5.7.1)
- 5-Methyltetrahydrofolate + Homocysteine => L-Methionine + Tetrahydrofolate (rxn33979, EC 2.1.1.13)
- H2O + 5-Methyltetrahydrofolate => 4 H+ + 10-Formyltetrahydrofolate (rxn34053, EC 3.5.4.9)
- CoA + CO + 5-Methyltetrahydrofolate => Acetyl-CoA + H+ + Tetrahydrofolate (rxn40099)
- 5-Methyltetrahydrofolate + 2 oxidized [2Fe-2S]-[ferredoxin] <=> 2 H+ + 5-10-Methylenetetrahydrofolate + 2 reduced [2Fe-2S]-[ferredoxin] (rxn48891)